# ZBTB5 (zinc finger and BTB domain containing 5)

Organism: Homo sapiens
Source: OmniPath curated transcription factor targets

Targets, with the resources that list them (1):
- CDKN1A (cyclin dependent kinase inhibitor 1A): CollecTRI, DoRothEA, ExTRI, GOA, TRRUST; PMID 19491398
